(Gal)4 (Glc)1 (GlcNAc)2 (LFuc)1 (Cer)1
KEGG glycan G10430

[Properties]
* Mass: 1363.2 (Cer)
* Composition: (Gal)4 (Glc)1 (GlcNAc)2 (LFuc)1 (Cer)1

[Cross-references]
* CCSD
* GlyTouCan: G35960LO
* JCGGDB: JCGG-STR030595
